Prop1 (MGI:MGI:109330)
Organism: Mus musculus
Type: Gene Ontology causal activity model

Annotated activities:
- Prop1 has beta-catenin binding; input Ctnnb1 [PMID 16678101]
- Prop1 has chromatin binding [PMID 16678101]
- Prop1 acts causally upstream of or within hypophysis morphogenesis [PMID 16678101]
- Prop1 acts causally upstream of or within somatotropin secreting cell differentiation (occurs in adenohypophysis pars anterior; results in acquisition of features of somatotropin secreting cell) [PMID 6194978]
- Prop1 acts causally upstream of or within positive regulation of transcription by RNA polymerase II (input Pou1f1) [PMID 16678101]
- Prop1 acts causally upstream of or within negative regulation of apoptotic process [PMID 16556738]
- Prop1 acts causally upstream of or within gland development (results in development of pituitary gland) [PMID 16556738]
- Prop1 acts causally upstream of or within animal organ morphogenesis [PMID 15459176]
- Prop1 acts causally upstream of or within blood vessel development (occurs in future neurohypophysis) [PMID 16556738]
- Prop1 acts causally upstream of or within adenohypophysis development (results in development of adenohypophysis pars anterior) [PMID 18996108]
- Prop1 acts causally upstream of or within hypothalamus cell differentiation (occurs in hypothalamus; results in acquisition of features of peptide hormone secreting cell) [PMID 9067988]
- Prop1 acts causally upstream of or within cell migration (occurs in future neurohypophysis) [PMID 18996108]
- Prop1 acts causally upstream of or within positive regulation of transcription by RNA polymerase II [PMID 16678101]
- Prop1 acts causally upstream of or within dorsal/ventral pattern formation (occurs in future neurohypophysis) [PMID 15459176]
- Prop1 acts causally upstream of or within negative regulation of transcription by RNA polymerase II [PMID 16678101]
- Prop1 acts causally upstream of or within hypothalamus cell differentiation (occurs in hypothalamus; results in acquisition of features of somatostatin secreting cell) [PMID 9067988]
- Prop1 has protein binding; input Ctnnb1 [PMID 16678101]
Other statements:
- Prop1 (part of transcription regulator complex) [PMID 16678101]